Macrophages polarization and pro-inflammatory cytokines expression
Potential of Nutraceutical Supplementation in the Modulation of White and Brown Fat Tissues in Obesity-Associated Disorders: Role of Inflammatory Signalling. Federica Scarano, et al. Int J Mol Sci. 2021 Apr;22(7):3351. PMC8037903, F2

Macrophages polarization and pro-inflammatory cytokines expression. FAAs released by hypertrophic adipose tissue stimulate polarization of M2 macrophages through activation of the TLR4 pathway resulting in pro-inflammatory cytokines secretion.

Text mining of the figure suggests these Homo sapiens genes: GAL, TLR4, TNF, IL6
